Curated chemical-gene interactions, Comparative Toxicogenomics Database (part 3 of 3)
Organism: Mus musculus

- the compound inhibits the reaction [[[6-methyl-3-(2-nitro-1-(thiophen-2-yl)propyl)-2-phenyl-1H-indole results in decreased response to axon injury] which results in decreased detection of temperature stimulus involved in sensory perception of pain] which results in decreased behavioral response to pain], in Sciatic Nerve (PMID 26052038)
- the compound inhibits the reaction [[AB-FUBINACA results in decreased behavioral response to pain] which results in decreased response to heat], in Tail (PMID 32688070)
- the compound inhibits the reaction [CP 47497 results in decreased behavioral response to pain], in Tail (PMID 27149200, 28442584)
- the compound inhibits the reaction [Dronabinol results in decreased behavioral response to pain], in Tail (PMID 27149200, 28442584)
- the compound inhibits the reaction [JWH-073 results in decreased behavioral response to pain], in Tail (PMID 28442584)
- the compound inhibits the reaction [anandamide results in increased calcium ion import], in Taste Buds, Cells, Cultured (PMID 30241419)
- the compound inhibits the reaction [arachidonyl-2-chloroethylamide results in increased calcium ion import], in Taste Buds, Cells, Cultured (PMID 30241419)
- the compound inhibits the reaction [Linoleic Acid results in increased calcium ion import], in Taste Buds, Cells, Cultured (PMID 30241419)
- the compound results in decreased cell death, in Retina (PMID 21373835)
- the compound results in decreased cell population proliferation, in Adipocytes, Cell Line (PMID 16282221)
- the compound results in decreased cell population proliferation, in Dentate Gyrus (PMID 19819298)
- [resorcinol analog co-treated with the compound] results in decreased cellular metabolic process, in Mammary Glands, Animal, Cell Line, Tumor (PMID 24910342)
- [the compound co-treated with Cannabidiol] results in decreased cellular metabolic process, in Mammary Glands, Animal, Cell Line, Tumor (PMID 24910342)
- the compound inhibits the reaction [BDNF protein inhibits the reaction [Carbachol affects chemical synaptic transmission, postsynaptic]], in CA1 Region, Hippocampal (PMID 30334291)
- the compound inhibits the reaction [Dietary Fats results in increased cholesterol biosynthetic process], in Blood (PMID 30910812)
- the compound inhibits the reaction [Dronabinol results in increased conditioned taste aversion], in Body Regions (PMID 27385208)
- the compound inhibits the reaction [[Dronabinol results in increased conditioned taste aversion] which results in increased susceptibility to anandamide], in Body Regions (PMID 27385208)
- the compound inhibits the reaction [FAAH gene mutant form promotes the reaction [Dronabinol results in increased conditioned taste aversion]], in Body Regions (PMID 27385208)
- the compound inhibits the reaction [FAAH gene mutant form promotes the reaction [[Dronabinol results in increased conditioned taste aversion] which results in increased susceptibility to anandamide]], in Body Regions (PMID 27385208)
- the compound inhibits the reaction [[FAAH gene mutant form results in increased susceptibility to anandamide] which results in increased conditioned taste aversion], in Body Regions (PMID 27385208)
- the compound inhibits the reaction [[[FAAH gene mutant form results in increased susceptibility to anandamide] which results in increased conditioned taste aversion] which results in increased susceptibility to Dronabinol], in Body Regions (PMID 27385208)
- the compound inhibits the reaction [[6-methyl-3-(2-nitro-1-(thiophen-2-yl)propyl)-2-phenyl-1H-indole results in decreased response to axon injury] which results in decreased detection of mechanical stimulus involved in sensory perception of pain], in Sciatic Nerve (PMID 26052038)
- the compound inhibits the reaction [[Morphine co-treated with MJN110] results in decreased detection of mechanical stimulus involved in sensory perception of pain], in Foot (PMID 26791602)
- the compound inhibits the reaction [[6-methyl-3-(2-nitro-1-(thiophen-2-yl)propyl)-2-phenyl-1H-indole results in decreased response to axon injury] which results in decreased detection of temperature stimulus involved in sensory perception of pain], in Sciatic Nerve (PMID 26052038)
- the compound inhibits the reaction [[Morphine co-treated with MJN110] results in decreased detection of temperature stimulus involved in sensory perception of pain], in Foot (PMID 26791602)
- the compound results in decreased exploration behavior (PMID 30610611)
- the compound inhibits the reaction [3-(2-hydroxy-4-(1,1-dimethylheptyl)phenyl)-4-(3-hydroxypropyl)cyclohexanol affects eye development], in Fetus, Eye (PMID 31690747)
- the compound inhibits the reaction [[CNR1 protein results in increased susceptibility to (3R)-((2,3-dihydro-5-methyl-3-((4-morpholinyl)methyl)pyrrolo-(1,2,3-de)-1,4-benzoxazin-6-yl)(1-naphthalenyl))methanone] which results in increased G-protein activated inward rectifier potassium channel activity], in Pituitary Gland, Cell Line, Tumor (PMID 29730318)
- [Dronabinol co-treated with the compound] results in decreased grooming behavior (PMID 30071445)
- the compound inhibits the reaction [3-(2-hydroxy-4-(1,1-dimethylheptyl)phenyl)-4-(3-hydroxypropyl)cyclohexanol results in increased heat dissipation], in Body Regions (PMID 28442584)
- the compound inhibits the reaction [(3R)-((2,3-dihydro-5-methyl-3-((4-morpholinyl)methyl)pyrrolo-(1,2,3-de)-1,4-benzoxazin-6-yl)(1-naphthalenyl))methanone results in increased heat dissipation], in Body Regions (PMID 28442584)
- the compound inhibits the reaction [CP 47497 results in increased heat dissipation], in Body Regions (PMID 28442584)
- the compound inhibits the reaction [Dronabinol results in increased heat dissipation], in Body Regions (PMID 28442584)
- the compound inhibits the reaction [JWH-073 results in increased heat dissipation], in Body Regions (PMID 28442584)
- the compound inhibits the reaction [Ethanol affects histone H3-K9 dimethylation], in Hippocampus (PMID 30143782)
- the compound inhibits the reaction [(3R)-((2,3-dihydro-5-methyl-3-((4-morpholinyl)methyl)pyrrolo-(1,2,3-de)-1,4-benzoxazin-6-yl)(1-naphthalenyl))methanone inhibits the reaction [[amyloid beta-protein (25-35) results in increased import into cell] which results in increased uptake of Ethidium]], in Cerebral Cortex, Astrocytes, Cells, Cultured (PMID 27757991)
- the compound inhibits the reaction [(3R)-((2,3-dihydro-5-methyl-3-((4-morpholinyl)methyl)pyrrolo-(1,2,3-de)-1,4-benzoxazin-6-yl)(1-naphthalenyl))methanone inhibits the reaction [[amyloid beta-protein (25-35) results in increased import into cell] which results in increased uptake of Ethidium]], in Hippocampus, Astrocytes (PMID 27757991)
- the compound inhibits the reaction [(3R)-((2,3-dihydro-5-methyl-3-((4-morpholinyl)methyl)pyrrolo-(1,2,3-de)-1,4-benzoxazin-6-yl)(1-naphthalenyl))methanone inhibits the reaction [[amyloid beta-protein (25-35) results in increased import into cell] which results in increased uptake of Ethidium]], in CA1 Region, Hippocampal, Pyramidal Cells (PMID 27757991)
- the compound inhibits the reaction [glyceryl 2-arachidonate inhibits the reaction [[amyloid beta-protein (25-35) results in increased import into cell] which results in increased uptake of Ethidium]], in Cerebral Cortex, Astrocytes, Cells, Cultured (PMID 27757991)
- the compound inhibits the reaction [glyceryl 2-arachidonate inhibits the reaction [[amyloid beta-protein (25-35) results in increased import into cell] which results in increased uptake of Ethidium]], in Hippocampus, Astrocytes (PMID 27757991)
- the compound inhibits the reaction [glyceryl 2-arachidonate inhibits the reaction [[amyloid beta-protein (25-35) results in increased import into cell] which results in increased uptake of Ethidium]], in CA1 Region, Hippocampal, Pyramidal Cells (PMID 27757991)
- the compound inhibits the reaction [methanandamide inhibits the reaction [[amyloid beta-protein (25-35) results in increased import into cell] which results in increased uptake of Ethidium]], in Cerebral Cortex, Astrocytes, Cells, Cultured (PMID 27757991)
- the compound inhibits the reaction [methanandamide inhibits the reaction [[amyloid beta-protein (25-35) results in increased import into cell] which results in increased uptake of Ethidium]], in Hippocampus, Astrocytes (PMID 27757991)
- the compound inhibits the reaction [methanandamide inhibits the reaction [[amyloid beta-protein (25-35) results in increased import into cell] which results in increased uptake of Ethidium]], in CA1 Region, Hippocampal, Pyramidal Cells (PMID 27757991)
- the compound inhibits the reaction [(3R)-((2,3-dihydro-5-methyl-3-((4-morpholinyl)methyl)pyrrolo-(1,2,3-de)-1,4-benzoxazin-6-yl)(1-naphthalenyl))methanone results in decreased inhibitory postsynaptic potential], in Prefrontal Cortex, Pyramidal Cells (PMID 26993829)
- the compound inhibits the reaction [anandamide results in decreased inhibitory postsynaptic potential], in Prefrontal Cortex, Pyramidal Cells (PMID 26993829)
- the compound inhibits the reaction [Virulence Factors results in decreased inhibitory postsynaptic potential], in Prefrontal Cortex, Pyramidal Cells (PMID 26993829)
- [the compound co-treated with Cannabidiol] results in decreased locomotion involved in locomotory behavior (PMID 30610611)
- the compound inhibits the reaction [Dronabinol results in decreased locomotion involved in locomotory behavior] (PMID 31029878)
- the compound results in decreased locomotion involved in locomotory behavior (PMID 30610611)
- the compound inhibits the reaction [CP 47497 results in decreased locomotory behavior] (PMID 27149200)
- the compound inhibits the reaction [Dronabinol results in decreased locomotory behavior] (PMID 27149200)
- the compound inhibits the reaction [forsythiaside inhibits the reaction [amyloid beta-protein (25-35) results in decreased long-term synaptic potentiation]], in Brain (PMID 30769029)
- MIR762 mRNA inhibits the reaction [the compound results in increased macrophage chemotaxis], in Peritoneum, Macrophages, Cells, Cultured (PMID 30910812)
- the compound inhibits the reaction [MIR762 mRNA results in decreased macrophage chemotaxis], in Peritoneum, Macrophages, Cells, Cultured (PMID 30910812)
- the compound results in increased macrophage chemotaxis, in Peritoneum, Macrophages, Cells, Cultured (PMID 30910812)
- [the compound co-treated with Cannabidiol] results in decreased memory (PMID 30610611)
- the compound inhibits the reaction [Dronabinol results in decreased memory] (PMID 30610611)
- the compound inhibits the reaction [anandamide affects micturition], in Urine (PMID 33087396)
- the compound inhibits the reaction [Dronabinol results in increased myelination], in White Matter (PMID 32956517)
- the compound results in increased negative regulation of response to drug, in Body Regions (PMID 27449567)
- [the compound results in increased negative regulation of response to drug] which results in decreased susceptibility to 1-pentyl-3-(1-naphthoyl)indole, in Body Regions (PMID 27449567)
- [the compound co-treated with SR 144528] inhibits the reaction [(3R)-((2,3-dihydro-5-methyl-3-((4-morpholinyl)methyl)pyrrolo-(1,2,3-de)-1,4-benzoxazin-6-yl)(1-naphthalenyl))methanone inhibits the reaction [amyloid beta-protein (25-35) results in increased neuron death]], in CA1 Region, Hippocampal, Pyramidal Cells (PMID 27757991)
- [the compound co-treated with SR 144528] inhibits the reaction [glyceryl 2-arachidonate inhibits the reaction [amyloid beta-protein (25-35) results in increased neuron death]], in CA1 Region, Hippocampal, Pyramidal Cells (PMID 27757991)
- [the compound co-treated with SR 144528] inhibits the reaction [methanandamide inhibits the reaction [amyloid beta-protein (25-35) results in increased neuron death]], in CA1 Region, Hippocampal, Pyramidal Cells (PMID 27757991)
- the compound inhibits the reaction [(3R)-((2,3-dihydro-5-methyl-3-((4-morpholinyl)methyl)pyrrolo-(1,2,3-de)-1,4-benzoxazin-6-yl)(1-naphthalenyl))methanone inhibits the reaction [amyloid beta-protein (25-35) results in increased neuron death]], in CA1 Region, Hippocampal, Pyramidal Cells (PMID 27757991)
- the compound inhibits the reaction [Dronabinol inhibits the reaction [Glutamic Acid results in decreased neuron death]], in Fetus, Mesencephalon, Dopaminergic Neurons, Cells, Cultured (PMID 27654887)
- the compound inhibits the reaction [glyceryl 2-arachidonate inhibits the reaction [amyloid beta-protein (25-35) results in increased neuron death]], in CA1 Region, Hippocampal, Pyramidal Cells (PMID 27757991)
- the compound inhibits the reaction [methanandamide inhibits the reaction [amyloid beta-protein (25-35) results in increased neuron death]], in CA1 Region, Hippocampal, Pyramidal Cells (PMID 27757991)
- the compound inhibits the reaction [Dronabinol results in increased oligodendrocyte differentiation], in Corpus Callosum, Oligodendroglia (PMID 32956517)
- the compound inhibits the reaction [Dietary Fats results in increased positive regulation of cell size], in Adipocytes (PMID 19030233)
- [Dronabinol co-treated with the compound] results in increased positive regulation of corticosterone secretion, in Plasma (PMID 30071445)
- the compound inhibits the reaction [JZL 184 inhibits the reaction [Sulfur Dioxide results in increased positive regulation of excitatory postsynaptic potential]], in Hippocampus (PMID 26209559)
- the compound inhibits the reaction [JZL 184 inhibits the reaction [Sulfur Dioxide results in increased positive regulation of neuron apoptotic process]], in Hippocampus (PMID 26209559)
- the compound results in increased positive regulation of protein localization to plasma membrane, in Neural Stem Cells, Cell Line, Tumor (PMID 27513693)
- [the compound results in increased positive regulation of protein localization to plasma membrane] which affects the localization of CNR1 protein, in Neural Stem Cells, Cell Line, Tumor (PMID 27513693)
- the compound inhibits the reaction [1-pentyl-3-(1-naphthoyl)indole results in decreased positive regulation of response to external stimulus], in Body Regions (PMID 27449567)
- the compound inhibits the reaction [forsythiaside inhibits the reaction [[amyloid beta-protein (25-35) affects prostaglandin metabolic process] which results in increased abundance of Dinoprostone]], in Brain (PMID 30769029)
- the compound inhibits the reaction [[Lipopolysaccharides affects reactive oxygen species metabolic process] which results in increased abundance of Reactive Oxygen Species], in Microglia, Cell Line (PMID 31121907)
- the compound inhibits the reaction [1-pentyl-3-(1-naphthoyl)indole results in increased reflex], in Eyelids (PMID 27449567)
- the compound inhibits the reaction [1-pentyl-3-(1-naphthoyl)indole affects regulation of mechanosensory behavior], in Body Regions (PMID 27449567)
- the compound inhibits the reaction [1-pentyl-3-(1-naphthoyl)indole affects regulation of mechanosensory behavior], in Forelimb (PMID 27449567)
- CNR1 gene mutant form inhibits the reaction [the compound inhibits the reaction [anandamide affects regulation of systemic arterial blood pressure]], in Cardiovascular System (PMID 10570211)
- CNR1 gene mutant form inhibits the reaction [the compound inhibits the reaction [HU 211 affects regulation of systemic arterial blood pressure]], in Cardiovascular System (PMID 10570211)
- the compound affects regulation of systemic arterial blood pressure, in Arteries (PMID 33087396)
- the compound inhibits the reaction [anandamide affects regulation of systemic arterial blood pressure], in Cardiovascular System (PMID 10570211)
- the compound inhibits the reaction [HU 211 affects regulation of systemic arterial blood pressure], in Cardiovascular System (PMID 10570211)
- the compound affects renal sodium excretion, in Urine (PMID 33087396)
- the compound inhibits the reaction [6-methyl-3-(2-nitro-1-(thiophen-2-yl)propyl)-2-phenyl-1H-indole results in decreased response to axon injury], in Sciatic Nerve (PMID 26052038)
- the compound results in decreased response to oxidative stress, in Retina (PMID 21373835)
- alpha-conotoxin BuIA, Conus bullatus inhibits the reaction [[the compound affects response to xenobiotic stimulus] which affects the susceptibility to Dronabinol] (PMID 30378732)
- CHRNA5 protein affects the reaction [[the compound affects response to xenobiotic stimulus] which affects the susceptibility to Dronabinol] (PMID 30378732)
- CHRNA6 protein affects the reaction [[the compound affects response to xenobiotic stimulus] which affects the susceptibility to Dronabinol] (PMID 30378732)
- conotoxin AuIB inhibits the reaction [[the compound affects response to xenobiotic stimulus] which affects the susceptibility to Dronabinol] (PMID 30378732)
- larazotide acetate inhibits the reaction [[the compound affects response to xenobiotic stimulus] which affects the susceptibility to Dronabinol] (PMID 30378732)
- the compound affects response to xenobiotic stimulus (PMID 30378732)
- [the compound affects response to xenobiotic stimulus] which affects the susceptibility to Dronabinol (PMID 30378732)
- the compound inhibits the reaction [9-(hydroxymethyl)-3-(1-adamantyl)hexahydrocannabinol results in decreased sensory perception of pain], in Tail (PMID 29311110)
- [the compound affects sensory perception of taste] which affects the susceptibility to Linoleic Acid, in Tongue (PMID 30241419)
- [the compound affects sensory perception of taste] which affects the susceptibility to Rapeseed Oil, in Tongue (PMID 30241419)
- the compound inhibits the reaction [Dronabinol promotes the reaction [Pentobarbital results in increased sleep]] (PMID 30636988)
- the compound inhibits the reaction [1-pentyl-3-(1-naphthoyl)indole affects startle response], in Body Regions (PMID 27449567)
- the compound inhibits the reaction [Dietary Fats results in increased triglyceride biosynthetic process], in Blood (PMID 30910812)
- the compound inhibits the reaction [4-(3-3,4-p-menthadien-(1,8)-yl)olivetol results in increased vasodilation], in Mesenteric Arteries (PMID 10570211)
- the compound inhibits the reaction [anandamide results in increased vasodilation], in Mesenteric Arteries (PMID 10570211)
- the compound inhibits the reaction [(3R)-((2,3-dihydro-5-methyl-3-((4-morpholinyl)methyl)pyrrolo-(1,2,3-de)-1,4-benzoxazin-6-yl)(1-naphthalenyl))methanone inhibits the reaction [[amyloid beta-protein (25-35) results in increased wide pore channel activity] which results in increased uptake of Ethidium]], in Cerebral Cortex, Astrocytes, Cells, Cultured (PMID 27757991)
- the compound inhibits the reaction [(3R)-((2,3-dihydro-5-methyl-3-((4-morpholinyl)methyl)pyrrolo-(1,2,3-de)-1,4-benzoxazin-6-yl)(1-naphthalenyl))methanone inhibits the reaction [[amyloid beta-protein (25-35) results in increased wide pore channel activity] which results in increased uptake of Ethidium]], in Hippocampus, Astrocytes (PMID 27757991)
- the compound inhibits the reaction [(3R)-((2,3-dihydro-5-methyl-3-((4-morpholinyl)methyl)pyrrolo-(1,2,3-de)-1,4-benzoxazin-6-yl)(1-naphthalenyl))methanone inhibits the reaction [[amyloid beta-protein (25-35) results in increased wide pore channel activity] which results in increased uptake of Ethidium]], in CA1 Region, Hippocampal, Pyramidal Cells (PMID 27757991)
- the compound inhibits the reaction [glyceryl 2-arachidonate inhibits the reaction [[amyloid beta-protein (25-35) results in increased wide pore channel activity] which results in increased uptake of Ethidium]], in Cerebral Cortex, Astrocytes, Cells, Cultured (PMID 27757991)
- the compound inhibits the reaction [glyceryl 2-arachidonate inhibits the reaction [[amyloid beta-protein (25-35) results in increased wide pore channel activity] which results in increased uptake of Ethidium]], in Hippocampus, Astrocytes (PMID 27757991)
- the compound inhibits the reaction [glyceryl 2-arachidonate inhibits the reaction [[amyloid beta-protein (25-35) results in increased wide pore channel activity] which results in increased uptake of Ethidium]], in CA1 Region, Hippocampal, Pyramidal Cells (PMID 27757991)
- the compound inhibits the reaction [methanandamide inhibits the reaction [[amyloid beta-protein (25-35) results in increased wide pore channel activity] which results in increased uptake of Ethidium]], in Cerebral Cortex, Astrocytes, Cells, Cultured (PMID 27757991)
- the compound inhibits the reaction [methanandamide inhibits the reaction [[amyloid beta-protein (25-35) results in increased wide pore channel activity] which results in increased uptake of Ethidium]], in Hippocampus, Astrocytes (PMID 27757991)
- the compound inhibits the reaction [methanandamide inhibits the reaction [[amyloid beta-protein (25-35) results in increased wide pore channel activity] which results in increased uptake of Ethidium]], in CA1 Region, Hippocampal, Pyramidal Cells (PMID 27757991)

Compound: Rimonabant (MeSH D000077285)
